iNOS-S100A8/A9 complex
Homo sapiens, CORUM

IFN-gamma and LDL(ox) synergistically induce iNOS expression, and initiate the assembly of a S-nitrosylase complex consisting of iNOS and S100A8/A9. iNOS-S100A8/A9 directs selective S-nitrosylation of multiple targets, including GAPDH.

Functions: calcium ion binding; peptidyl-cysteine S-nitrosylation
Cell line: peripheral blood monocytes (PBM)
Purification: coimmunoprecipitation
Reference: PMID 25417112

Subunits (3):
- NOS2 (nitric oxide synthase 2): Nitric oxide synthase, inducible
- S100A8 (S100 calcium binding protein A8): Protein S100-A8
- S100A9 (S100 calcium binding protein A9): Protein S100-A9
